Ortholog: adhesion G-protein coupled receptor F4
KEGG ortholog K08457
Symbol: ADGRF4, GPR115

[Functional classification]
  KEGG Orthology (KO) > Brite Hierarchies > Protein families: metabolism > Peptidases and inhibitors
  KEGG Orthology (KO) > Brite Hierarchies > Protein families: signaling and cellular processes > G protein-coupled receptors
  Peptidases and inhibitors > Mixed peptidases > Family P2
  G protein-coupled receptors > Adhesion receptor family > Others

[Genes in model organisms]
  Homo sapiens (human): ADGRF4
  Mus musculus (house mouse): Adgrf4
  Rattus norvegicus (rat): Adgrf4

[References]
  Promel S et al. Characterization and functional study of a cluster of four highly conserved orphan adhesion-GPCR in mouse. Dev Dyn 241:1591-602 (2012) PMID:22837050
